Reaction: 10 Protein asparagine (MNXM145923) + (alpha-D-Glucosyl)3-(alpha-D-mannosyl)8-beta-D-mannosyl-diacetylchitobiosyldiphosphodolichol, human liver homolog (MNXM147644) = Dolichol diphosphate, human liver homolog (MNXM148228) + 10 (alpha-D-Glucosyl)3-(alpha-D-mannosyl)8-beta-D-mannosyl-diacetylchitobiosyl-L-asparagine (protein) (MNXM6013)
Not balanced or not checked.
Compounds:
- Protein asparagine (MNXM145923; keggC:C03021), C5H7N3O3*2, charge 0, SMILES [*]NC(=O)[C@H](CC(N)=O)NC([*])=O
- (alpha-D-Glucosyl)3-(alpha-D-mannosyl)8-beta-D-mannosyl-diacetylchitobiosyldiphosphodolichol, human liver homolog (MNXM147644; biggM:g3m8mpdol__L)
- Dolichol diphosphate, human liver homolog (MNXM148228; biggM:doldp__L)
- (alpha-D-Glucosyl)3-(alpha-D-mannosyl)8-beta-D-mannosyl-diacetylchitobiosyl-L-asparagine (protein) (MNXM6013; biggM:g3m8masn)

The same reaction in each source database:
- BiGG: H+ + 0.1 Dolichol diphosphate, human liver homolog + (alpha-D-Glucosyl)3-(alpha-D-mannosyl)8-beta-D-mannosyl-diacetylchitobiosyl-L-asparagine (protein) = Asn  X  Ser FSLASH Thr l + 0.1 (alpha-D-Glucosyl)3-(alpha-D-mannosyl)8-beta-D-mannosyl-diacetylchitobiosyldiphosphodolichol, human liver homolog

Names: Dolichyl-diphosphooligosaccharide:protein-L-asparagine oligopolysaccharidotransferase (liver)

Source identifiers: BiGG DOLASNT_Ler
MetaNetX MNXR142791
